RHOBTB1 GTPase cycle

Organism: Homo sapiens
Source: Reactome R-HSA-9013422

RHOBTB1 is an atypical member of the RHO GTPase family that is predicted not to cycle between a GTP-bound form and a GDP-bound form (Berthold et al. 2008). RHOBTB family proteins, in contrast to other RHO GTPases, possess other conserved domains in addition to the GTPase domain. The GTPase domain at the N-terminus is followed by a proline-rich region, a tandem of two BTB (broad-complex, tramtrack, bric à brac) domains, and a conserved C-terminal BACK (BTB and C-terminal Kelch) domain (Berthold et al. 2008, Ji and Rivero 2016). RHOBTB proteins can form homo- and heterodimers, but the role of dimerization in RHOBTB function is not known (Berthold et al. 2008, Ji and Rivero 2016). RHOBTB1 is highly expressed in skeletal muscle, placenta, stomach, kidney, testis, ovary, uterus and adrenal gland (Berthold et al. 2008). RHOBTB1 is a component of a signaling cascade that regulates vascular function and blood pressure (Ji and Rivero 2016). RHOBTB1 level is decreased in many cancer types and it is proposed to function as a tumor suppressor, but no mutations in RHOBTB1 have been detected in cancer (Berthold et al. 2008; Ji and Rivero 2016). RHOBTB1 localizes at early endosomes and participates in the architecture of the endosomal-lysosomal system (Long et al. 2020).
References, PMID: 27314390, 18298893, 32354068

Part of: RHOBTB GTPase Cycle

Steps in order:

Step 1: RHOBTB1 binds GTP
Inputs: GTP [cytosol] + RhoBTB1 [endosome membrane]
Outputs: RHOBTB1:GTP [endosome membrane]
RHOBTB1 shares 80% sequence identity with RHOBTB2, with close to 95% identity in the GTPase domain (reviewed by Ji and Rivero 2016). Based on studies in RHOBTB2 (Manjarrez et al. 2014), as well as on the primary structure of the GTPase domain, RHOBTB1 is expected to bind to GTP, but not to cycle between GTP- and GDP-bound states. There are no known RHOBTB1 GAPs - DEBDC1B was reported to bind RHOBTB1 by Bagci et al. 2020, but its RHOBTB1-directed GAP activity has not been tested.
Where:
  RHOBTB1:GTP = complex of GTP, RhoBTB1
References, PMID: 27314390, 31871319, 24608665
Followed by: step 2

Step 2: RHOBTB1 binds interacting proteins at the endosome membrane
Inputs: RHOBTB1 interacting proteins [cytosol] + RHOBTB1:GTP [endosome membrane]
Outputs: RHOBTB1:GTP:RHOBTB1 interacting proteins [endosome membrane]
RHOBTB1, like the other member of the RHOBTB family, RHOBTB2, as well as the divergent RHOBTB3, which does not belong to the RHO superfamily, binds to CUL3 (cullin-3), a core component of the BTB-CUL3-RBX2 E3 ubiquitin ligase complex (Berthold et al. 2008). RHOBTB1 binds to ROCK1 and ROCK2, and ROCK-mediated phosphorylation of RHOBTB1 may regulate its association with CUL3 (Haga et al. 2019). RHOBTB1 has been proposed as a substrate adaptor for PDE5, targeting it to CUL3 complexes for ubiquitination (Mukohda et al. 2019).
Candidate RHOBTB1 interactors identified in the screen conducted by Bagci et al. 2020 include:
CCT2 (Bagci et al. 2020)
CCT7 (Bagci et al. 2020)
COPS2 (Bagci et al. 2020)
COPS4 (Bagci et al. 2020)
CPSF7 (Bagci et al. 2020)
DBN1 (Bagci et al. 2020)
GPS1 (Bagci et al. 2020)
HNRNPC (Bagci et al. 2020)
MYO6 (Bagci et al. 2020)
RBBP6 (Bagci et al. 2020)
RBMX (Bagci et al. 2020)
RNF20 (Bagci et al. 2020)
SPEN (Bagci et al. 2020)
SRRM1 (Bagci et al. 2020)
STK38 (Bagci et al. 2020)
TRA2B (Bagci et al. 2020)
TXNL1 (Bagci et al. 2020)
VIM (Bagci et al. 2020)
Some of the candidate interactors, like CCT2 and CCT7, are part of the CCT chaperone complex, while others (DBN1 and MYO6) are related to the actin cytoskeleton, RNA splicing and export (HNRNPC, RBMX and SRRM1) or COP9 signalosome (COPS2 and COPS4).
Where:
  RHOBTB1 interacting proteins = any of CUL3, Rock1, ROCK2, PDE5A, CCT2, CCT7, COPS2, COPS4, CPSF7, DBN1, GPS1, HNRNPC, MYO6, RBBP6, RBMX, RNF20, SPEN, SRRM1, STK38, TRA2B, VIM, TXNL1
  RHOBTB1:GTP:RHOBTB1 interacting proteins = complex of RHOBTB1 interacting proteins, RHOBTB1:GTP
References, PMID: 31871319, 31431478, 30896450, 18835386

Participating genes (23): CCT2, CCT7, COPS2, COPS4, CPSF7, CUL3, DBN1, GPS1, HNRNPC, MYO6, PDE5A, RBBP6, RBMX, RHOBTB1, RNF20, ROCK1, ROCK2, SPEN, SRRM1, STK38, TRA2B, TXNL1, VIM